Pentylenetetrazole
Danio rerio, Comparative Toxicogenomics Database, MeSH D010433

Pentylenetetrazole results in increased expression of mRNA:
- fosab, glula, il1b, il6, npas4a (PMID 35604417)
- bdnf, fosab (PMID 35866229)
- hsp70.3 (PMID 20599908)

Pentylenetetrazole results in decreased activity of protein:
- ache, cat (PMID 35866229)

Pentylenetetrazole results in decreased expression of mRNA:
- oprd1b, oprm1 (PMID 35866229)

Interactions in context:
- Valproic Acid inhibits the reaction [Pentylenetetrazole results in decreased activity of ACHE protein] (PMID 35866229)
- Morphine promotes the reaction [Pentylenetetrazole results in increased expression of BDNF mRNA] (PMID 35866229)
- Valproic Acid promotes the reaction [Pentylenetetrazole results in increased expression of BDNF mRNA] (PMID 35866229)
- [Valproic Acid co-treated with Pentylenetetrazole] results in decreased activity of CAT protein (PMID 35866229)
- Morphine inhibits the reaction [Pentylenetetrazole results in increased expression of FOS mRNA] (PMID 35866229)
- Valproic Acid inhibits the reaction [Pentylenetetrazole results in increased expression of FOS mRNA] (PMID 35866229)
- Valproic Acid inhibits the reaction [Pentylenetetrazole results in increased expression of FOSAB mRNA] (PMID 35604417)
- Valproic Acid inhibits the reaction [Pentylenetetrazole results in increased expression of GLULA mRNA] (PMID 35604417)
- Valproic Acid inhibits the reaction [Pentylenetetrazole results in increased expression of HSP70.3 mRNA] (PMID 20599908)
- Valproic Acid inhibits the reaction [Pentylenetetrazole results in increased expression of IL1B mRNA] (PMID 35604417)
- Valproic Acid inhibits the reaction [Pentylenetetrazole results in increased expression of IL6 mRNA] (PMID 35604417)
- Valproic Acid inhibits the reaction [Pentylenetetrazole results in increased expression of NPAS4A mRNA] (PMID 35604417)
- Morphine promotes the reaction [Pentylenetetrazole results in decreased expression of OPRD1B mRNA] (PMID 35866229)
- Valproic Acid promotes the reaction [Pentylenetetrazole results in decreased expression of OPRD1B mRNA] (PMID 35866229)
- Morphine inhibits the reaction [Pentylenetetrazole results in decreased expression of OPRM1 mRNA] (PMID 35866229)
- Valproic Acid inhibits the reaction [Pentylenetetrazole results in decreased expression of OPRM1 mRNA] (PMID 35866229)

Effects on cell and tissue processes:
- Morphine inhibits the reaction [[Pentylenetetrazole results in increased detection of oxidative stress] which results in increased abundance of Malondialdehyde], in Embryo, Nonmammalian (PMID 35866229)
- Pentylenetetrazole results in increased detection of oxidative stress, in Embryo, Nonmammalian (PMID 35866229)
- [Pentylenetetrazole results in increased detection of oxidative stress] which results in increased abundance of Malondialdehyde, in Embryo, Nonmammalian (PMID 35866229)
- [Pentylenetetrazole results in increased detection of oxidative stress] which results in increased abundance of Nitric Oxide, in Embryo, Nonmammalian (PMID 35866229)
- Valproic Acid inhibits the reaction [[Pentylenetetrazole results in increased detection of oxidative stress] which results in increased abundance of Malondialdehyde], in Embryo, Nonmammalian (PMID 35866229)
- Morphine inhibits the reaction [Pentylenetetrazole results in increased glutathione transferase activity], in Embryo, Nonmammalian (PMID 35866229)
- Pentylenetetrazole results in increased glutathione transferase activity, in Embryo, Nonmammalian (PMID 35866229)
- [Valproic Acid co-treated with Pentylenetetrazole] results in increased glutathione transferase activity, in Embryo, Nonmammalian (PMID 35866229)
- Pentylenetetrazole affects larval development, in Body Regions (PMID 31811871)
- Cannabidiol inhibits the reaction [Pentylenetetrazole results in increased locomotion involved in locomotory behavior] (PMID 30949046)
- Cannabidiol promotes the reaction [Dronabinol inhibits the reaction [Pentylenetetrazole results in increased locomotion involved in locomotory behavior]] (PMID 30949046)
- Dronabinol inhibits the reaction [Pentylenetetrazole results in increased locomotion involved in locomotory behavior] (PMID 30949046)
- Dronabinol promotes the reaction [Cannabidiol inhibits the reaction [Pentylenetetrazole results in increased locomotion involved in locomotory behavior]] (PMID 30949046)
- Morphine inhibits the reaction [Pentylenetetrazole affects locomotion involved in locomotory behavior], in Embryo, Nonmammalian (PMID 35866229)
- Pentylenetetrazole affects locomotion involved in locomotory behavior, in Embryo, Nonmammalian (PMID 35866229)
- Pentylenetetrazole results in increased locomotion involved in locomotory behavior (PMID 30949046, 35604417)
- [Pentylenetetrazole results in increased locomotion involved in locomotory behavior] which results in increased swimming behavior (PMID 35604417)
- Valproic Acid inhibits the reaction [Pentylenetetrazole affects locomotion involved in locomotory behavior], in Embryo, Nonmammalian (PMID 35866229)
- Valproic Acid inhibits the reaction [[Pentylenetetrazole results in increased locomotion involved in locomotory behavior] which results in increased swimming behavior] (PMID 35604417)
- Diazepam inhibits the reaction [Pentylenetetrazole affects locomotory behavior] (PMID 31811871)
- Midazolam inhibits the reaction [Pentylenetetrazole affects locomotory behavior] (PMID 31811871)
- Pentylenetetrazole affects locomotory behavior (PMID 31811871)
- Pregnanolone inhibits the reaction [Pentylenetetrazole affects locomotory behavior] (PMID 31811871)
- Morphine inhibits the reaction [[Pentylenetetrazole affects N-acetylneuraminate metabolic process] which results in increased abundance of N-Acetylneuraminic Acid], in Embryo, Nonmammalian (PMID 35866229)
- Pentylenetetrazole affects N-acetylneuraminate metabolic process, in Embryo, Nonmammalian (PMID 35866229)
- [Pentylenetetrazole affects N-acetylneuraminate metabolic process] which results in increased abundance of N-Acetylneuraminic Acid, in Embryo, Nonmammalian (PMID 35866229)
- Valproic Acid inhibits the reaction [[Pentylenetetrazole affects N-acetylneuraminate metabolic process] which results in increased abundance of N-Acetylneuraminic Acid], in Embryo, Nonmammalian (PMID 35866229)
- Pentylenetetrazole results in increased neuronal signal transduction, in Body Regions (PMID 30949046)
- Morphine inhibits the reaction [Pentylenetetrazole results in decreased superoxide dismutase activity], in Embryo, Nonmammalian (PMID 35866229)
- Pentylenetetrazole results in decreased superoxide dismutase activity, in Embryo, Nonmammalian (PMID 35866229)
- Valproic Acid inhibits the reaction [Pentylenetetrazole results in decreased superoxide dismutase activity], in Embryo, Nonmammalian (PMID 35866229)
- Morphine inhibits the reaction [Pentylenetetrazole affects swimming behavior], in Embryo, Nonmammalian (PMID 35866229)
- Pentylenetetrazole affects swimming behavior, in Embryo, Nonmammalian (PMID 35866229)
- Pentylenetetrazole results in increased swimming behavior (PMID 35604417)
- Valproic Acid inhibits the reaction [Pentylenetetrazole affects swimming behavior], in Embryo, Nonmammalian (PMID 35866229)
